Curated chemical-gene interactions, Comparative Toxicogenomics Database
Organism: organism not stated

The compound results in increased activity of protein:
- ABCC3 (PMID 22683417)

Interactions in context:
- the compound inhibits the reaction [Verapamil results in increased activity of ABCB1 protein] (PMID 22683417)
- the compound inhibits the reaction [N-ethylmaleimide-S-glutathione results in increased activity of ABCC1 protein] (PMID 22683417)
- the compound inhibits the reaction [Benzbromarone results in increased activity of ABCC3 protein] (PMID 22683417)
- the compound inhibits the reaction [Sulfasalazine results in increased activity of ABCG2 protein] (PMID 22683417)

Compound: raloxifene-6-beta-glucuronide (MeSH C108482)
